agarose degradation locus of Zobellia galactanivorans (PUL0315)

Experimentally studied polysaccharide utilization locus (dbCAN-PUL).
Substrate: agarose
Direction: degradation
Organism: Zobellia galactanivorans
Genome: FP476056.1, 4128951-4136683
Loci: ZOBELLIA_3570-ZOBELLIA_3573
Evidence: microarray
PMID: 28983288
CAZyme families: GH16_16
Paper: Gene Expression Analysis of Zobellia galactanivorans during the Degradation of Algal Polysaccharides Reveals both Substrate-Specific and Shared Transcriptome-Wide Responses. 28983288, Front Microbiol. 2017 Sep 21;8:1808. doi: 10.3389/fmicb.2017.01808. eCollection 2017.

Flavobacteriia are recognized as key players in the marine carbon cycle, due to their ability to efficiently degrade algal polysaccharides both in the open ocean and in coastal regions. The chemical complexity of algal polysaccharides, their differences between algal groups and variations through time and space, imply that marine flavobacteria have evolved dedicated degradation mechanisms and regulation of their metabolism during interactions with algae. In the present study, we report the first transcriptome-wide gene expression analysis for an alga-associated flavobacterium during polysaccharide degradation. Zobellia galactanivorans Dsij(T), originally isolated from a red alga, was grown in minimal medium with either glucose (used as a reference monosaccharide) or one selected algal polysaccharide from brown (alginate, laminarin) or red algae (agar, porphyran, iota- or kappa-carrageenan) as sole carbon source. Expression profiles were determined using whole-genome microarrays. Integration of genomic knowledge with the automatic building of a co-expression network allowed the experimental validation of operon-like transcription units. Differential expression analysis revealed large transcriptomic shifts depending on the carbon source. Unexpectedly, transcriptomes shared common signatures when growing on chemically divergent polysaccharides from the same algal phylum. Together with the induction of numerous transcription factors, this hints at complex regulation events that fine-tune the cell behavior during interactions with algal biomass in the marine environment. The results further highlight genes and loci that may participate in polysaccharide utilization, notably encoding Carbohydrate Active enZymes (CAZymes) and glycan binding proteins together with a number of proteins of unknown function. This constitutes a set of candidate genes potentially representing new substrate specificities. By providing an unprecedented view of global transcriptomic responses during polysaccharide utilization in an alga-associated model flavobacterium, this study expands the current knowledge on the functional role of flavobacteria in the marine carbon cycle and on their interactions with algae.

Genes in order:

ZOBELLIA_3570, 1-3084 (+): transporter, TC 1.B.14.6.1
ZOBELLIA_3571, 3141-4907 (+): SusD/RagB family lipoprotein
ZOBELLIA_3572, 4942-6585 (+): Conserved lipoprotein containing CBM22
ZOBELLIA_3573 (agaB), 6672-7733 (+): CAZyme, GH16_16